Selenocysteinyl-tRNA(Sec) biosynthesis in Chlamydia pneumoniae (Chlamydophila pneumoniae)

Class: Aminoacyl-tRNA biosynthesis

Sub-pathway: L-seryl-tRNA(Sec) from L-serine and tRNA(Sec)
Step 1 of 1: Serine--tRNA ligase, gene serS (CPn_0870), UniProt Q9Z736, EC 6.1.1.11
  tRNA(Ser) + L-serine + ATP = L-seryl-tRNA(Ser) + AMP + diphosphate + H(+) [RHEA:12292]
  tRNA(Sec) + L-serine + ATP = L-seryl-tRNA(Sec) + AMP + diphosphate + H(+) [RHEA:42580]
  Location: Cytoplasm
  Function: Catalyzes the attachment of serine to tRNA(Ser). Is also able to aminoacylate tRNA(Sec) with serine, to form the misacylated tRNA L-seryl-tRNA(Sec), which will be further converted into selenocysteinyl-tRNA(Sec).
  Evidence for the pathway: by sequence model
